Relations of Homo sapiens VIP in Comparative Toxicogenomics Database, through Pathway Commons
Gene-to-gene relations here were derived automatically, often by joining two papers through a shared chemical. They need not mean that one gene acts on the other.

VIP catalyses a step that precedes the step catalysed by AGT [PMID 19926922, 28235592]; AKR1C2 [PMID 11158055, 19926922]; AKR1C3 [PMID 19010312, 19926922, 20036328, 25463305]; AKR1C4 [PMID 11158055, 19926922]; AKR1D1 [PMID 18624455, 19926922]; CGA [PMID 7733904, 18401014, 19228890, 19603415, 19926922, 20610540 and 5 more]; CGB3 [PMID 7733904, 19541795]; CGB5 [PMID 7733904, 19541795]; CGB8 [PMID 7733904, 19541795]; CXCL8 [PMID 15780010, 19926922]; FSHB [PMID 15967414, 16837613, 17954979, 19228890, 19926922, 20660033 and 2 more]; INHBA [PMID 19926922, 20660033]; LHB [PMID 7733904, 15525572, 15967414, 16303614, 16522735, 17379658 and 10 more]; SRD5A1 [PMID 19926922, 23183084, 25463305]; TGFB1 [PMID 18635743, 19926922].
VIP changes the state of ABCG5 [PMID 17055487, 19926922]; ABCG8 [PMID 17055487, 19926922]; AHR [PMID 10478797, 19926922]; AR [PMID 12676605, 17021048, 17804755, 19926922, 20438827]; ARRB2 [PMID 7733904, 25191754]; BID [PMID 19926922, 22615136, 23482746]; CARM1 [PMID 7733904, 20360387]; CASP3 [PMID 19926922, 23482746]; CDK2 [PMID 18850315, 19926922]; CDKN1A [PMID 18850315, 19926922]; CDKN1B [PMID 18850315, 19926922]; CHRNA4 [PMID 11517245, 19926922]; CHRNB2 [PMID 11517245, 19926922]; CRH [PMID 19926922, 20702571]; CRHR1 [PMID 19926922, 20702571]; CYP17A1 [PMID 14522586, 19926922]; CYP2C9 [PMID 19926922, 21768169]; DISC1 [PMID 7733904, 16293762]; EDN1 [PMID 19926922, 21795739]; ESR1 [PMID 7733904, 20360387]; ESR2 [PMID 19913605, 19926922]; FOXO1 [PMID 19926922, 21768169]; G6PC1 [PMID 19926922, 21768169]; GH1 [PMID 15772906, 19926922]; GLP1R [PMID 7733904, 25191754].
VIP changes the state of GNRH1 [PMID 10566683, 19926922]; GRK2 [PMID 7733904, 25191754]; HNF4A [PMID 19926922, 21768169]; HRH2 [PMID 7733904]; HSD17B10 [PMID 19926922, 25526675]; IGF1 [PMID 15809018, 19926922]; IGFBP1 [PMID 19926922, 20085912, 26604029]; IGFBP2 [PMID 15809018, 19926922]; IGFBP3 [PMID 15809018, 19926922]; IL11 [PMID 19926922, 20074812]; IL12A [PMID 19926922, 20130130]; IL12B [PMID 19926922, 20130130]; IL6 [PMID 16134523, 17000234, 19926922, 22546503]; INHBA [PMID 7733904, 17636213, 19926922, 20074812]; LEP [PMID 16048798, 19926922]; MMP2; MMP3 [PMID 16009159, 19926922]; MMP7 [PMID 16009159, 19926922]; NCOA1 [PMID 19926922, 21768169]; NR1I2 [PMID 14613717, 16054614, 19926922, 21291553]; NR1I3 [PMID 19926922, 21768169]; NR3C1 [PMID 16507850, 17509631, 18060946, 19926922]; ORM1 [PMID 8946472, 16901474, 19926922]; ORM2 [PMID 8946472, 19926922]; PCK1 [PMID 19926922, 21768169].
VIP changes the state of PDE4B [PMID 7733904, 16293762]; PGR [PMID 1544902, 4375319, 7414049, 14579009, 14667981, 15189034 and 9 more]; PRL [PMID 7733904, 19926922, 20074812, 26604029, 32004626]; PTK2 [PMID 7733904, 12826277, 19926922, 21933904, 23482746]; RAP1B [PMID 7733904, 21693435]; SHBG [PMID 19926922, 25349334]; TFF1 [PMID 7733904, 20360387]; TGFB1 [PMID 16403803, 19926922]; VEGFA [PMID 16563610, 16888808, 19926922].
VIP controls expression of AQP3; CCND1; PRL.
VIP controls production of 3',5'-cyclic AMP [PMID 7733904]; progesterone [PMID 19926922].
VIP is affected by 5-Nitro-2-(3-phenylpropylamino)benzoic acid [PMID 12542607]; 8-(4-chlorophenylthio)-cAMP [PMID 2156696]; Copper [PMID 20971185]; N-[2-(4-bromocinnamylamino)ethyl]isoquinoline-5-sulfonamide [PMID 12542607]; Silver [PMID 26551752]; acetylsalicylic acid [PMID 14680090]; all-trans-retinoic acid [PMID 23724009]; atrazine [PMID 22378314]; bromocriptine [PMID 6441721]; cisplatin [PMID 27392435]; curcumin [PMID 19189304]; cyclosporin A [PMID 27989131]; doxorubicin [PMID 29803840]; fenamic acid [PMID 12542607]; nickel dichloride [PMID 16563610].
VIP is in a complex with VIPR2.